Organism: Homo sapiens
Source: UniProt tissue, tissue

Members (2):
- SLC22A1, SLC22A2

Category: Bronchial ciliated epithelium